Organism: Homo sapiens
Source: UniProt family, family

Members (3):
1. PFKL, PFKM, PFKP

Category: Phosphofructokinase type A (PFKA)